exo (1->2)-beta-D-glucooligosaccharide sophorohydrolase (non-reducing end)
KEGG reaction R12634

[Equation]
1,2-beta-D-Glucan + H2O <=> Sophorose + 1,2-beta-D-Glucan

[Compounds]
H2O (C00001, H2O)
1,2-beta-D-Glucan (C02490, (C6H10O5)n)
Sophorose (C08250, C12H22O11)

[Enzymes]
exo beta-1,2-glucooligosaccharide sophorohydrolase (non-reducing end) (EC 3.2.1.214)
